MNXR112467: 11beta,17beta-dihydroxy-4-androsten-3-one:NADP+ 17-oxidoreductase

Reaction: H(+) + 11beta-hydroxyandrost-4-ene-3,17-dione + NADPH = NADP(+) + 11beta,17beta-dihydroxyandrost-4-ene-3-one
Mass and charge balanced.
Compounds:
- H(+) (MNXM1; mnx:PROTON), H, charge 1, SMILES [H+]
- 11beta-hydroxyandrost-4-ene-3,17-dione (MNXM2593; chebi:27967), C19H26O3, charge 0, SMILES C[C@]12CCC(=O)C=C1CC[C@@H]1[C@@H]2[C@@H](O)C[C@]2(C)C(=O)CC[C@@H]12
- NADPH (MNXM738702; chebi:57783), C21H26N7O17P3, charge -4, SMILES NC(=O)C1=CN([C@@H]2O[C@H](COP(=O)([O-])OP(=O)([O-])OC[C@H]3O[C@@H](N4C=NC5=C4N=CN=C5N)[C@H](OP(=O)([O-])[O-])[C@@H]3O)[C@@H](O)[C@H]2O)C=CC1
- NADP(+) (MNXM5; chebi:58349), C21H25N7O17P3, charge -3, SMILES NC(=O)C1=CC=C[N+]([C@@H]2O[C@H](COP(=O)([O-])OP(=O)([O-])OC[C@H]3O[C@@H](N4C=NC5=C4N=CN=C5N)[C@H](OP(=O)([O-])[O-])[C@@H]3O)[C@@H](O)[C@H]2O)=C1
- 11beta,17beta-dihydroxyandrost-4-ene-3-one (MNXM738759; chebi:81481), C19H28O3, charge 0, SMILES C[C@]12C[C@H](O)[C@H]3[C@@H](CCC4=CC(=O)CC[C@@]43C)[C@@H]1CC[C@@H]2O
EC numbers: 1.1.1.62 (17beta-estradiol 17-dehydrogenase)

The same reaction in each source database:
- KEGG R08980 (11beta,17beta-dihydroxy-4-androsten-3-one:NADP+ 17-oxidoreductase): 11beta,17beta-Dihydroxy-4-androsten-3-one + NADP+ <=> 11beta-Hydroxyandrost-4-ene-3,17-dione + NADPH + H+
- Rhea 53488: 11beta-hydroxyandrost-4-ene-3,17-dione + NADPH + H(+) = 11beta,17beta-dihydroxyandrost-4-ene-3-one + NADP(+)
- ModelSEED rxn14276 (11beta,17beta-dihydroxy-4-androsten-3-one:NADP+ 17-oxidoreductase; R08980): NADP + 11beta-Hydroxytestosterone = NADPH + H+ + 4-Androsten-11beta-ol-3,17-dione
